Hypothetical regulatory network influencing honeybee pollen foraging behavior modulated by insulin-like signaling and its effects on ovarian development
Behavioral genomics of honeybee foraging and nest defense. Greg J. Hunt, et al. Naturwissenschaften. 2007 Apr;94(4):247-267. PMC1829419, F4

Hypothetical regulatory network influencing honeybee pollen foraging behavior modulated by insulin-like signaling and its effects on ovarian development. Inhibitory blue arrows bridging IIS with the reproductive physiology and hormonal dynamics of the honeybee denote the unique and mutually suppressive feedback interaction between vitellogenin and JII. This interaction is mediated via the allatoregulatory system (Guidugli et al. , and references therein), which includes the IIS pathway (Flatt et al. ). ILPs Insulin-like peptides; PI phosphoinositol; PIP phosphoinositol phosphate; IRS insulin receptor substrate gene; PI3K phosphoinositide-3 kinase (class I or II); PIP5K 1-phosphatydylinositol-4-phosphate 5-kinase; PIG-P phosphatidylinositolglycan-peptide; PDK1 3-phosphoinositide-dependent kinase 1; PKB protein kinase B; HR46 honeybee ortholog of Dmel/HR46; PTEN phosphatidylinositol-3,4,5-trisphosphate 3-phosphatase; JH juvenile hormone

Candidate Homo sapiens genes, from OCR of the figure and alias matching: PIN4, PIN1, PTEN, PDK1
